Reaction: trans-3-Chloroallyl aldehyde (MNXM5312) = trans-3-chloroprop-2-en-1-ol (MNXM729378)
Not balanced or not checked.
Compounds:
- trans-3-Chloroallyl aldehyde (MNXM5312; chebi:190243), C3H3ClO, charge 0, SMILES O=C/C=C/Cl
- trans-3-chloroprop-2-en-1-ol (MNXM729378; chebi:28960), C3H5ClO, charge 0, SMILES OC/C=C/Cl

The same reaction in each source database:
- ModelSEED: trans-3-Chloro-2-propene-1-ol = 2 H+ + 3-Chloroallyl aldehyde

Names: CHLREDRAFT_121409 hypothetical protein  [SP:A8JB38_CHLRE]; CHLREDRAFT_121409 hypothetical protein [SP:A8JB38_CHLRE]; R_R05233_c; alcohol dehydrogenase
EC numbers: 1.1.1.1 (alcohol dehydrogenase)
Source identifiers: ModelSEED rxn03548, ModelSEED rxn34308
MetaNetX MNXR134530
